Relations of Homo sapiens LYZL4 in Comparative Toxicogenomics Database, through Pathway Commons
This database curates links between chemicals and genes. Its gene-to-gene pairs are inferred by rule, often only because both genes are linked to the same chemical, so the cited papers may not show a direct effect.

LYZL4 is affected by CGP 52608 [PMID 28238834]; aflatoxin B1 [PMID 22100608]; benzo[a]pyrene [PMID 27901495]; ethyl methanesulfonate [PMID 23649840]; formaldehyde [PMID 23649840]; methyl methanesulfonate [PMID 23649840]; paracetamol [PMID 26690555]; valproic acid [PMID 29154799].
LYZL4 is in a complex with RORA.